yuehchukene
Homo sapiens, Comparative Toxicogenomics Database, MeSH C047409

Effects on cell and tissue processes:
- yuehchukene promotes the reaction [Cyclophosphamide results in increased negative regulation of cell population proliferation], in Breast, MCF-7 Cells (PMID 10601799)
